Using Z. mobilis as the chassis for biochemical production
Paradigm of engineering recalcitrant non-model microorganism with dominant metabolic pathway as a biorefinery chassis. Xiongying Yan, et al. Nat Commun. 2024;15(NA). PMC11608335, F1

The blue font in the pathway represents the key enzymes. The solid line represents a one-step reaction, while the dotted line indicates a multi-step reaction. The thick blue solid line represents the native recalcitrant ethanol pathway. 2,3-BDO 2,3-butanediol, DMAPP dimethylallyl diphosphate, DXP 1-deoxy-D-xylulose-5-phosphate, ED Entner-Doudoroff pathway, FPP farnesyl diphosphate, G3P glyceraldehyde-3-phosphate, G6P glucose-6-phosphate, GPP geranyl diphosphate, IPP isopentenyl diphosphate, MEP methylerythritol 4-phosphate pathway, PHB poly-3-hydroxybutyrate, PPP pentose phosphate pathway, TCA tricarboxylic acid cycle

Possible Homo sapiens genes, matched automatically to the figure's text: XDH, C3, KLHL27, PDC, C2, C5, EFS
